Pathway figure: Comparative Molecular Mechanisms of Biosynthesis of Naringenin and Related Chalcones in Actinobacteria and Plants: Relevance for the Obtention of Potent Bioactive Metabolites
Paper: Comparative Molecular Mechanisms of Biosynthesis of Naringenin and Related Chalcones in Actinobacteria and Plants: Relevance for the Obtention of Potent Bioactive Metabolites. Juan F. Martín, et al. Antibiotics (Basel). 2022 Jan;11(1):82. PMC8773403, F2
Possible Homo sapiens genes, matched automatically to the figure's text: TALDO1, LRSAM1, PAM, LRIT1, SHCBP1, TAAR1, CYP2B6, FRZB

Caption: Biosynthetic pathway of naringenin in plants (green letters, left panel) and in Streptomyces clavuligerus (red letters, right panel). The starter units and the intermediates are indicated below the structures. The enzymes involved in every step of the pathway are labelled in colour. Note that either tyrosine or phenylalanine are used as precursors of the starter units in plants, but only tyrosine is used in S. clavuligerus.
